Dgkb (MGI:MGI:2442474)
Organism: Mus musculus
Type: Gene Ontology causal activity model

Annotated activities:
- Dgkb has ATP-dependent diacylglycerol kinase activity [direct assay: PMID 12832407]
- Dgkb acts causally upstream of or within response to bacterium [expression pattern: PMID 23012479]
Other statements:
- Dgkb (located in plasma membrane) [direct assay: PMID 12832407]